NACHT, LRR and PYD domains-containing protein 3
KEGG ortholog K12800
Symbol: NLRP3, PYPAF1

## Pathways
- Necroptosis (map04217)
- NOD-like receptor signaling pathway (map04621)
- Cytosolic DNA-sensing pathway (map04623)
- C-type lectin receptor signaling pathway (map04625)
- Pathogenic Escherichia coli infection (map05130)
- Shigellosis (map05131)
- Salmonella infection (map05132)
- Pertussis (map05133)
- Yersinia infection (map05135)
- Influenza A (map05164)
- Coronavirus disease - COVID-19 (map05171)
- Lipid and atherosclerosis (map05417)

## Diseases
- Cryopyrin associated periodic syndrome (H00282)
- Deafness, autosomal dominant (H00604)
- Familial cold autoinflammatory syndrome (H02159)
- Muckle-Wells syndrome (H02555)
- CINCA syndrome (H02556)
- Keratoendotheliitis fugax hereditaria (H02923)

## Functional classification
- KEGG Orthology (KO) > Brite Hierarchies > Protein families: genetic information processing > Membrane trafficking
- KEGG Orthology (KO) > Brite Hierarchies > Protein families: signaling and cellular processes > Pattern recognition receptors
- Membrane trafficking > Autophagy > Other autophagy associated proteins > TRIM-directed selective autophagy
- Pattern recognition receptors > Cytoplasmic pattern recognition receptors > NOD-like receptors

## Genes in model organisms
- Homo sapiens (human): NLRP3
- Mus musculus (house mouse): Nlrp3
- Rattus norvegicus (rat): Nlrp3

## References
- Hoffman HM et al. Mutation of a new gene encoding a putative pyrin-like protein causes familial cold autoinflammatory syndrome and Muckle-Wells syndrome. Nat Genet 29:301-5 (2001) doi:10.1038/ng756
